crocc2 (ZFIN:ZDB-GENE-131121-625)
GO-CAM causal activity model. Organism: Danio rerio.

Other statements:
- crocc2 (located in ciliary base) [PMID 25139857]